Propylthiouracil
Rattus, Comparative Toxicogenomics Database, MeSH D011441

Interactions in context:
- Propylthiouracil results in increased expression of and affects the localization of AIFM1 protein (PMID 16059974)
- Propylthiouracil results in increased expression of and affects the localization of BAX protein (PMID 16059974)
- Propylthiouracil results in increased expression of and affects the localization of CASP3 protein (PMID 16059974)
